Source: MetaCyc pathway diagram

Processes:
1. 3-phospho-D-glycerate + ATP <=> ADP + 13-DPG
   catalysed by: phosphoglycerate kinase; Pgk; phosphoglycerate kinase 2; PRP 2; plastidic 3-phosphoglycerate kinase [chloroplast] (inhibited by ATP [chloroplast]); cytosolic 3-phosphoglycerate kinase (inhibited by ATP)
2. H+ + 13-DPG + NADPH => D-glyceraldehyde 3-phosphate + phosphate + NADP+
   catalysed by: GAPDH
3. D-glyceraldehyde 3-phosphate <=> DHAP
   catalysed by: TpiA; TIM; TpiA (inhibited by 2-phosphoglycolate); cpTPI [chloroplast] (inhibited by 2-phospho-D-glycerate [chloroplast], copper sulfate [chloroplast], iodoacetate [chloroplast], arsenate [chloroplast], p-hydroxymercuribenzoate [chloroplast]); Pgk; cTPI (inhibited by p-hydroxymercuribenzoate, copper sulfate, arsenate, 2-phosphoglycolate, iodoacetate); cytosolic triose phosphate isomerase (inhibited by 2-phosphoglycolate, F6P, chloroacetol-phosphate, β-D-fructose 1,6-bisphosphate, citrate, ATP, succinate, α-D-glucopyranose 1-phosphate, 2,3-diphospho-D-glycerate, 3-phospho-D-glycerate, β-D-glucose 6-phosphate, 2-phospho-D-glycerate, phosphoenolpyruvate); At3g55440 (inhibited by GSSG)
4. D-sedoheptulose-1,7-bisphosphate <=> DHAP + D-erythrose 4-phosphate
   catalysed by: FbaA; cytosolic fructose-1,6-bisphosphate aldolase; FbaB
5. D-glyceraldehyde 3-phosphate + DHAP <=> β-D-fructose 1,6-bisphosphate
   catalysed by: Fba (needs or is activated by citrate); fructose-1,6-phosphate aldolase (inhibited by DHAP); Fba; FbaA; fructose-bisphosphate aldolase A; 6-deoxy-5-ketofructose 1-phosphate synthase; chloroplastic fructose-bisphosphate aldolase [chloroplast]; FbaA (needs or is activated by K+, ammonium, Zn2+) (inhibited by Ni2+, EDTA); FbaB; cytosolic fructose-bisphosphate aldolase; fructose-bisphosphate aldolase; cytosolic fructose-1,6-biphosphate aldolase (needs or is activated by D-ribose 5-phosphate) (inhibited by phosphoenolpyruvate, D-gluconate 6-phosphate, L-dehydro-ascorbate); fructose-bisphosphate aldolase B; fructose-1,6-biphosphate aldolase; D-fructose 1,6-bisphosphate aldolase; fructose-bisphosphate aldolase C; Fba (inhibited by EDTA); cytosolic fructose-1,6-bisphosphate aldolase (inhibited by ATP, AMP, ADP, D-ribose 5-phosphate); FbaB (needs or is activated by citrate) (inhibited by borohydride)
6. H2O + β-D-fructose 1,6-bisphosphate => F6P + phosphate
   catalysed by: Fbp (needs or is activated by phosphoenolpyruvate, sulfate, Mg2+, citrate) (inhibited by β-D-fructose 2,6-bisphosphate, phosphoenolpyruvate, β-D-glucose 6-phosphate, AMP); fructose-1,6-bisphosphatase [cytoplasm]; FBPase [chloroplast stroma]; YbhA; D-fructose 1,6-bisphosphatase class 2/sedoheptulose 1,7-bisphosphatase (inhibited by AMP); YggF (needs or is activated by Mn2+, L-dithiothreitol) (inhibited by Li+, ATP, phosphate, potassium chloride); GlpX (needs or is activated by Mn2+, phosphoenolpyruvate) (inhibited by Li+, ADP, phosphate); fructose-1,6-bisphosphatase 2; Fbp; fructose-1,6-bisphosphatase 1; PhoA
7. F6P + D-glyceraldehyde 3-phosphate <=> D-xylulose 5-phosphate + D-erythrose 4-phosphate
   catalysed by: TktA; TktA (needs or is activated by Mn2+, thiamine diphosphate) (inhibited by superoxide); TktB
8. H2O + D-sedoheptulose-1,7-bisphosphate => phosphate + D-sedoheptulose 7-phosphate
   catalysed by: D-fructose 1,6-bisphosphatase class 2/sedoheptulose 1,7-bisphosphatase (inhibited by AMP)
9. D-sedoheptulose 7-phosphate + D-glyceraldehyde 3-phosphate <=> D-xylulose 5-phosphate + D-ribose 5-phosphate
   catalysed by: TktB; TktA; TktA (needs or is activated by thiamine diphosphate, Mn2+, Mg2+) (inhibited by aldehydo-D-arabinose 5-phosphate, 2'-methoxythiamine pyrophosphate)
10. D-xylulose 5-phosphate <=> D-ribulose 5-phosphate
   catalysed by: Rpe
11. D-ribose 5-phosphate <=> D-ribulose 5-phosphate
   catalysed by: RpiA (inhibited by aldehydo-D-arabinose 5-phosphate, AMP); RpiA; RpiB (inhibited by iodoacetate)
12. ATP + D-ribulose 5-phosphate <=> ADP + H+ + D-ribulose-1,5-bisphosphate
   catalysed by: phosphoribulokinase; Prk
13. CO2 + D-ribulose-1,5-bisphosphate + H2O => 2 3-phospho-D-glycerate + 2 H+
   catalysed by: RbcL; ribulose bisphosphate carboxylase/oxygenase (CbbL, CbbS) (needs or is activated by Mg2+)

This is the pathway Calvin-Benson-Bassham cycle

Identifier: CALVIN-PWY
